# bZIP transcription factor complex, ATF4-CREB1
Organism: Homo sapiens
Complex Portal accession: CPX-8
Assembly: Heterodimer

Transcription factor complex that binds the cAMP response element (CRE) (consensus: 5'-GTGACGT[AC][AG]-3') of the GRP78 (HSPA5) promoter. Involved in the ER stress response pathway.

Gene Ontology: RNA polymerase II transcription regulatory region sequence-specific DNA binding (GO:0000977); DNA-binding transcription factor activity, RNA polymerase II-specific (GO:0000981); nucleus (GO:0005634); regulation of transcription by RNA polymerase II (GO:0006357); RNA polymerase II transcription regulator complex (GO:0090575)

Components:
1. CREB1 (Cyclic AMP-responsive element-binding protein 1, UniProt P16220), 1 copy
2. ATF4 (Cyclic AMP-dependent transcription factor ATF-4, UniProt P18848), 1 copy

Evidence: biological system reconstruction evidence based on orthology evidence used in manual assertion (ECO:0005544)
References: PMID 23661758, PMID 28186491, PMID 12871976